EC 1.1.1.122, D-threo-aldose 1-dehydrogenase (SABIO-RK enzyme)
Other names: D-threo-aldose:NAD+ 1-oxidoreductase; L-fucose dehydrogenase; (2S,3R)-aldose dehydrogenase; dehydrogenase, L-fucose; L-fucose (D-arabinose) dehydrogenase
Class: Oxidoreductases > Acting on the CH-OH group of donors > With NAD(+) or NADP(+) as acceptor

Reactions measured:
- NAD+ + D-Arabinose <-> NADH + H+ + D-Arabinono-1,4-lactone
- NAD+ + L-Arabinose <-> NADH + H+ + L-Arabinose
- NAD+ + L-Fucose <-> NADH + H+ + L-Fucono-1,5-lactone
- NAD+ + L-Xylose <-> NADH + H+ + L-Xylono-1,5-lactone
- NAD+ + L-Galactose <-> NADH + H+ + L-Galactono-1,4-lactone
- NAD+ + 3-Amino-3-deoxy-D-arabinose <-> NADH + H+ + 3-Amino-3-deoxy-D-arabino-1,5-lactone
- NAD+ + D-Lyxose <-> NADH + H+ + D-Lyxono-1,5-lactone